Curated chemical-gene interactions, Comparative Toxicogenomics Database
Organism: Rattus norvegicus

The compound results in increased activity of protein:
- Cat (PMID 18823963)

Interactions in context:
- the compound inhibits the reaction [Isoproterenol results in increased activity of ACE protein] (PMID 26056852)
- the compound inhibits the reaction [Cholesterol, Dietary results in decreased secretion of ADIPOQ protein] (PMID 27019295)
- the compound inhibits the reaction [Acrolein results in increased expression of BAX mRNA] (PMID 29414845)
- the compound inhibits the reaction [Acrolein results in increased expression of BAX protein] (PMID 29414845)
- the compound inhibits the reaction [Acrolein results in decreased expression of BCL2 mRNA] (PMID 29414845)
- the compound inhibits the reaction [Acrolein results in decreased expression of BCL2 protein] (PMID 29414845)
- the compound inhibits the reaction [decamethrin results in decreased expression of BCL2 protein] (PMID 28595958)
- the compound inhibits the reaction [decamethrin results in decreased activity of CAT protein] (PMID 28595958)
- the compound inhibits the reaction [Isoproterenol results in increased expression of and results in increased secretion of CKMB protein] (PMID 26056852)
- the compound inhibits the reaction [Acrolein results in increased expression of DDIT3 protein] (PMID 29414845)
- the compound inhibits the reaction [Cholesterol, Dietary results in increased expression of FASN protein] (PMID 27019295)
- the compound inhibits the reaction [Cholesterol, Dietary results in increased activity of GPT protein] (PMID 27019295)
- the compound inhibits the reaction [decamethrin results in increased expression of GPT protein] (PMID 28595958)
- the compound inhibits the reaction [Isoproterenol results in increased expression of and results in increased secretion of GPT protein] (PMID 26056852)
- the compound inhibits the reaction [Acrolein results in increased expression of HSPA5 protein] (PMID 29414845)
- the compound inhibits the reaction [Isoproterenol results in increased expression of and results in increased secretion of LDHA protein] (PMID 26056852)
- the compound inhibits the reaction [Doxorubicin results in increased expression of NOS2 protein] (PMID 17223128)
- the compound inhibits the reaction [Isoproterenol results in increased activity of PNLIP protein] (PMID 26056852)
- the compound inhibits the reaction [Cholesterol, Dietary results in increased expression of PPARG protein] (PMID 27019295)
- the compound inhibits the reaction [decamethrin results in increased expression of PTGS2 protein] (PMID 28595958)
- the compound inhibits the reaction [Cholesterol, Dietary results in increased expression of SREBF1 protein] (PMID 27019295)
- the compound inhibits the reaction [Isoproterenol results in increased expression of and results in increased secretion of TNNT1 protein] (PMID 26056852)
- the compound inhibits the reaction [decamethrin results in increased expression of TP53 protein] (PMID 28595958)

Effects on cell and tissue processes:
- the compound inhibits the reaction [decamethrin results in increased cell death], in Kidney Tubules (PMID 28595958)
- the compound inhibits the reaction [decamethrin results in increased cell death], in Kidney Glomerulus (PMID 28595958)
- the compound inhibits the reaction [decamethrin results in increased cell death], in Liver, Hepatocytes (PMID 28595958)
- the compound results in increased cell redox homeostasis, in Paraventricular Hypothalamic Nucleus (PMID 27847271)
- [the compound results in increased cell redox homeostasis] which results in decreased abundance of Glutathione Disulfide, in Paraventricular Hypothalamic Nucleus (PMID 27847271)
- [the compound results in increased cell redox homeostasis] which results in increased abundance of Antioxidants, in Paraventricular Hypothalamic Nucleus (PMID 27847271)
- [the compound results in increased cell redox homeostasis] which results in increased abundance of Glutathione, in Paraventricular Hypothalamic Nucleus (PMID 27847271)
- [the compound results in increased cell redox homeostasis] which results in increased positive regulation of superoxide dismutase activity, in Paraventricular Hypothalamic Nucleus (PMID 27847271)
- the compound inhibits the reaction [decamethrin results in increased cellular response to DNA damage stimulus], in Liver, Hepatocytes (PMID 28595958)
- the compound inhibits the reaction [Cholesterol, Dietary results in increased cholesterol biosynthetic process], in Serum (PMID 27019295)
- the compound inhibits the reaction [decamethrin results in increased creatine biosynthetic process], in Serum (PMID 28595958)
- the compound inhibits the reaction [decamethrin results in increased leukocyte migration involved in inflammatory response], in Kidney (PMID 28595958)
- the compound inhibits the reaction [Isoproterenol results in increased leukocyte migration involved in inflammatory response], in Heart (PMID 26056852)
- the compound inhibits the reaction [decamethrin results in increased lipid catabolic process], in Liver (PMID 28595958)
- the compound inhibits the reaction [decamethrin results in increased lipid catabolic process], in Kidney (PMID 28595958)
- the compound results in decreased lipid oxidation, in Paraventricular Hypothalamic Nucleus (PMID 27847271)
- [the compound results in decreased lipid oxidation] which results in decreased abundance of Malondialdehyde, in Paraventricular Hypothalamic Nucleus (PMID 27847271)
- the compound results in increased mitochondrial cytochrome c oxidase assembly, in Paraventricular Hypothalamic Nucleus (PMID 27847271)
- the compound results in increased mitochondrial respiratory chain complex II assembly, in Paraventricular Hypothalamic Nucleus (PMID 27847271)
- the compound inhibits the reaction [Isoproterenol results in increased negative regulation of blood pressure], in Heart (PMID 26056852)
- the compound inhibits the reaction [Acrolein results in increased negative regulation of cell population proliferation], in Myocytes, Cardiac, Cell Line (PMID 29414845)
- the compound inhibits the reaction [Isoproterenol results in increased negative regulation of cholesterol metabolic process], in Serum (PMID 26056852)
- the compound results in increased negative regulation of cytokine production involved in inflammatory response, in Paraventricular Hypothalamic Nucleus (PMID 27847271)
- the compound results in increased negative regulation of cytokine production involved in inflammatory response, in Plasma (PMID 27847271)
- [the compound results in increased negative regulation of cytokine production involved in inflammatory response] which results in decreased expression of IL1B protein, in Paraventricular Hypothalamic Nucleus (PMID 27847271)
- [the compound results in increased negative regulation of cytokine production involved in inflammatory response] which results in decreased expression of IL1B protein, in Plasma (PMID 27847271)
- [the compound results in increased negative regulation of cytokine production involved in inflammatory response] which results in decreased expression of IL6 protein, in Paraventricular Hypothalamic Nucleus (PMID 27847271)
- [the compound results in increased negative regulation of cytokine production involved in inflammatory response] which results in decreased expression of IL6 protein, in Plasma (PMID 27847271)
- [the compound results in increased negative regulation of cytokine production involved in inflammatory response] which results in decreased expression of TNF protein, in Paraventricular Hypothalamic Nucleus (PMID 27847271)
- [the compound results in increased negative regulation of cytokine production involved in inflammatory response] which results in decreased expression of TNF protein, in Plasma (PMID 27847271)
- the compound inhibits the reaction [Isoproterenol results in increased negative regulation of low-density lipoprotein particle clearance], in Serum (PMID 26056852)
- the compound results in increased negative regulation of superoxide anion generation, in Paraventricular Hypothalamic Nucleus (PMID 27847271)
- [the compound results in increased negative regulation of superoxide anion generation] which results in decreased expression of CYBB mRNA, in Paraventricular Hypothalamic Nucleus (PMID 27847271)
- [the compound results in increased negative regulation of superoxide anion generation] which results in decreased expression of CYBB protein, in Paraventricular Hypothalamic Nucleus (PMID 27847271)
- [the compound results in increased negative regulation of superoxide anion generation] which results in decreased expression of NOX4 mRNA, in Paraventricular Hypothalamic Nucleus (PMID 27847271)
- [the compound results in increased negative regulation of superoxide anion generation] which results in decreased expression of NOX4 protein, in Paraventricular Hypothalamic Nucleus (PMID 27847271)
- the compound inhibits the reaction [Isoproterenol results in increased negative regulation of triglyceride metabolic process], in Serum (PMID 26056852)
- the compound inhibits the reaction [Acrolein results in increased positive regulation of apoptotic process], in Myocytes, Cardiac, Cell Line (PMID 29414845)
- the compound inhibits the reaction [Isoproterenol results in increased positive regulation of high-density lipoprotein particle clearance], in Serum (PMID 26056852)
- the compound inhibits the reaction [Isoproterenol results in increased positive regulation of inflammatory response], in Heart (PMID 26056852)
- the compound results in increased positive regulation of mitochondrial DNA replication, in Paraventricular Hypothalamic Nucleus (PMID 27847271)
- the compound results in increased positive regulation of mitochondrion organization, in Paraventricular Hypothalamic Nucleus (PMID 27847271)
- [the compound results in increased positive regulation of mitochondrion organization] which results in increased expression of DNM1L protein, in Paraventricular Hypothalamic Nucleus (PMID 27847271)
- [the compound results in increased positive regulation of mitochondrion organization] which results in increased expression of MFN2 protein, in Paraventricular Hypothalamic Nucleus (PMID 27847271)
- the compound inhibits the reaction [Isoproterenol results in increased positive regulation of necrotic cell death], in Heart (PMID 26056852)
- the compound results in increased positive regulation of transcription from RNA polymerase II promoter in response to oxidative stress, in Paraventricular Hypothalamic Nucleus (PMID 27847271)
- [the compound results in increased positive regulation of transcription from RNA polymerase II promoter in response to oxidative stress] which results in increased expression of HMOX1 mRNA, in Paraventricular Hypothalamic Nucleus (PMID 27847271)
- [the compound results in increased positive regulation of transcription from RNA polymerase II promoter in response to oxidative stress] which results in increased expression of HMOX1 protein, in Paraventricular Hypothalamic Nucleus (PMID 27847271)
- [the compound results in increased positive regulation of transcription from RNA polymerase II promoter in response to oxidative stress] which results in increased expression of NFE2L2 mRNA, in Paraventricular Hypothalamic Nucleus (PMID 27847271)
- [the compound results in increased positive regulation of transcription from RNA polymerase II promoter in response to oxidative stress] which results in increased expression of NFE2L2 protein, in Paraventricular Hypothalamic Nucleus (PMID 27847271)
- [the compound results in increased positive regulation of transcription from RNA polymerase II promoter in response to oxidative stress] which results in increased expression of NQO1 mRNA, in Paraventricular Hypothalamic Nucleus (PMID 27847271)
- [the compound results in increased positive regulation of transcription from RNA polymerase II promoter in response to oxidative stress] which results in increased expression of NQO1 protein, in Paraventricular Hypothalamic Nucleus (PMID 27847271)
- the compound inhibits the reaction [Isoproterenol affects regulation of heart contraction], in Heart (PMID 26056852)
- the compound results in decreased regulation of systemic arterial blood pressure by renin-angiotensin, in Paraventricular Hypothalamic Nucleus (PMID 27847271)
- [the compound results in decreased regulation of systemic arterial blood pressure by renin-angiotensin] which results in decreased expression of ACE mRNA, in Paraventricular Hypothalamic Nucleus (PMID 27847271)
- [the compound results in decreased regulation of systemic arterial blood pressure by renin-angiotensin] which results in decreased expression of AGTR1B mRNA, in Paraventricular Hypothalamic Nucleus (PMID 27847271)
- the compound inhibits the reaction [decamethrin results in decreased superoxide dismutase activity], in Liver (PMID 28595958)
- the compound inhibits the reaction [decamethrin results in decreased superoxide dismutase activity], in Kidney (PMID 28595958)
- the compound inhibits the reaction [decamethrin affects urate metabolic process], in Serum (PMID 28595958)
- the compound inhibits the reaction [decamethrin results in increased vacuole organization], in Liver, Hepatocytes, Cytoplasm (PMID 28595958)
- the compound inhibits the reaction [Cholesterol, Dietary results in increased white fat cell differentiation], in Epididymis (PMID 27019295)

Compound: oleuropein (MeSH C002769)
